Organism: Mus musculus
Assembly: Heterodimer

Components:
- adenosine 5'-monophosphate(2-) (CHEBI:456215), 1 copy
- FAD(3-) (CHEBI:57692), 1 copy
- Etfa (Electron transfer flavoprotein subunit alpha, mitochondrial, UniProt Q99LC5), 1 copy
- Etfb (Electron transfer flavoprotein subunit beta, UniProt Q9DCW4), 1 copy

Evidence: biological system reconstruction evidence based on orthology evidence used in manual assertion (ECO:0005544)
References: PMID 8525056, PMID 17941859

Complex: Electron transfer flavoprotein complex
Complex Portal accession: CPX-865
Also called: ETF complex

Functions as a specific electron acceptor for primary dehydrogenases involved in mitochondrial fatty acid and amino acid catabolism, transferring the electrons to terminal respiratory systems such as the electron transfer flavoprotein-ubiquinone oxidoreductase protein (Q921G7) which then transfers the electron to the ubiquinone pool in the inner mitochondrial membrane. Located on the matrix face of the inner mitochondrial membrane and docks onto the surface of partner proteins via a recognition peptide element located within an anchor domain.

Properties: The two subunits Etfa (alpha) and Etfb (beta) of the complex form three separate domains: domain I, consisting of the N-terminal portion of the alpha subunit; domain II, the C-terminal portion of the alpha subunit and a small C-terminal portion of the beta subunit; and domain III, composed of the majority of the beta subunit. Tight interactions between domains I and III stabilize the quarternary structure of the ETF complex, while forming a shallow bowl where domain II rests. FAD is bound in a cleft between domains II and III, while domain III binds the AMP molecule. This may be the vestigial remnant of a second binding site for FAD or NADP. AMP is buried deeply within domain III and is thought to play a purely structural role.

Gene Ontology: cellular amino acid catabolic process (GO:0009063); electron carrier activity (GO:0009055); fatty acid beta-oxidation using acyl-CoA dehydrogenase (GO:0033539); respiratory electron transport chain (GO:0022904); mitochondrial matrix (GO:0005759); electron transfer flavoprotein complex (GO:0045251)